Automatic matches of the figure's words to Homo sapiens gene names (unchecked): GHR, IGF1, IGF1R, IRS1, RHEB

Caption: Overview of CR-associated signaling and some of its key players. CR acts on the hypothalamus, which controls the secretion of GH from the pituitary. CR also lowers glucose levels and diminishes secretion of insulin from the pancreas. GH acting on the liver causes the release to the plasma of IGF1. IGF1 binds to IGF1R or insulin receptor a (IRaα-IRaβ) and triggers its autophosphorylation, which in turn serves as an anchor for recruiting various downstream effectors. Phosphotidylinositol-3-kinase (PI3K) is either activated via direct interaction with, for example, the insulin-like substrate 1 (IRS1) or RAS. PI3K catalyzes the phosphorylation of phosphatidyl-inositols, such as the conversion of phosphatidyl inositol 4,5-bisphosphate (PIP2) to phosphatidyl inositol 3,4,5-trisphosphate (PIP3). PIP3 serves as a binding site for phosphoinositide-dependent protein kinase (PDK1), which activates the serine/threonine protein kinase AKT. AKT phosphorylates tuberous sclerosis protein 1 and 2 (TSC1/2) as well as FOXO transcription factors and cAMP response element-binding (CREB). TSC1/2 phosphorylation by AKT inhibits the Ras homolog enriched in brain (RHEB). RHEB stimulates the phosphorylation of the ribosomal protein S6 kinase (S6K1) and 4E-BP1 through activation of TOR. TOR's activation of S6K1 and inhibition of 4E-BP1 enhances translation. FOXO phosphorylation prevents its nuclear translocation and activation of its stress response target genes. Various cellular forms of stress and AKT activity lead to the depletion of ATP and elevation of AMP. AMPK positively regulates TSC2 and FOXO, negatively regulates CREB, and enforces energy homeostasis. FOXO and AMPK promote autophagy, whereas TOR suppresses it. Under CR, GH levels decline and therefore, via this pathway, TOR signaling decreases (CR also suppresses TOR signaling through other mechanisms) whereas AMPK and some FOXO factors are activated, in turn decreasing translation while increasing stress responses and autophagy, which seem to be some of the mechanisms by which CR retards aging. Human homologs of genes directly linked to CR life-extending effects in model organisms are highlighted with a blue halo.
Paper: Genome-Environment Interactions That Modulate Aging: Powerful Targets for Drug Discovery. João Pedro de Magalhães, et al. Pharmacol Rev. 2012 Jan;64(1):88-101. PMC3250080, Fig. 1
Pathway figure: CR-associated signaling and some of its key players
